Vigilin-DNA-PK-Ku antigen complex

Organism: Homo sapiens

Subunits
Vigilin (HDLBP, UniProt Q00341). Appears to play a role in cell sterol metabolism. It may function to protect cells from over-accumulation of cholesterol.
DNA-dependent protein kinase catalytic subunit (PRKDC, UniProt P78527), EC 2.7.11.1. Serine/threonine-protein kinase that acts as a molecular sensor for DNA damage. Involved in DNA nonhomologous end joining (NHEJ) required for double-strand break (DSB) repair and V(D)J recombination. Must be bound to DNA to express its catalytic properties. Promotes processing of hairpin DNA structures in V(D)J recombination by activation of the hairpin endonuclease artemis (DCLRE1C). The assembly of the DNA-PK complex at DNA ends is also required for the NHEJ ligation step. Required to protect and align broken ends of DNA. May also act as a scaffold protein to aid the localization of DNA repair proteins to the site of damage. Found at the ends of chromosomes, suggesting a further role in the maintenance of telomeric stability and the prevention of chromosomal end fusion. Also involved in modulation of transcription. Recognizes the substrate consensus sequence [ST]-Q. Phosphorylates 'Ser-139' of histone variant H2AX/H2AFX, thereby regulating DNA damage response mechanism. Phosphorylates DCLRE1C, c-Abl/ABL1, histone H1, HSPCA, c-jun/JUN, p53/TP53, PARP1, POU2F1, DHX9, SRF, XRCC1, XRCC1, XRCC4, XRCC5, XRCC6, WRN, MYC and RFA2. Can phosphorylate C1D not only in the presence of linear DNA but also in the presence of supercoiled DNA. Ability to phosphorylate TP53/p53 in the presence of supercoiled DNA is dependent on C1D
X-ray repair cross-complementing protein 5 (XRCC5, UniProt P13010), EC 3.6.4.-. Single-stranded DNA-dependent ATP-dependent helicase. Has a role in chromosome translocation. The DNA helicase II complex binds preferentially to fork-like ends of double-stranded DNA in a cell cycle-dependent manner. It works in the 3'-5' direction. Binding to DNA may be mediated by XRCC6. Involved in DNA non-homologous end joining (NHEJ) required for double-strand break repair and V(D)J recombination. The XRCC5/6 dimer acts as regulatory subunit of the DNA-dependent protein kinase complex DNA-PK by increasing the affinity of the catalytic subunit PRKDC to DNA by 100-fold. The XRCC5/6 dimer is probably involved in stabilizing broken DNA ends and bringing them together. The assembly of the DNA-PK complex to DNA ends is required for the NHEJ ligation step. In association with NAA15, the XRCC5/6 dimer binds to the osteocalcin promoter and activates osteocalcin expression. The XRCC5/6 dimer probably also acts as a 5'-deoxyribose-5-phosphate lyase (5'-dRP lyase), by catalyzing the beta-elimination of the 5' deoxyribose-5-phosphate at an abasic site near double-strand breaks. XRCC5 probably acts as the catalytic subunit of 5'-dRP activity, and allows to 'clean' the termini of abasic sites, a class of nucleotide damage commonly associated with strand breaks, before such broken ends can be joined. The XRCC5/6 dimer together with APEX1 acts as a negative regulator of transcription.
X-ray repair cross-complementing protein 6 (XRCC6, UniProt P12956), EC 3.6.4.-; 4.2.99.-. Single-stranded DNA-dependent ATP-dependent helicase. Has a role in chromosome translocation. The DNA helicase II complex binds preferentially to fork-like ends of double-stranded DNA in a cell cycle-dependent manner. It works in the 3'-5' direction. Binding to DNA may be mediated by XRCC6. Involved in DNA non-homologous end joining (NHEJ) required for double-strand break repair and V(D)J recombination. The XRCC5/6 dimer acts as regulatory subunit of the DNA-dependent protein kinase complex DNA-PK by increasing the affinity of the catalytic subunit PRKDC to DNA by 100-fold. The XRCC5/6 dimer is probably involved in stabilizing broken DNA ends and bringing them together. The assembly of the DNA-PK complex to DNA ends is required for the NHEJ ligation step. Required for osteocalcin gene expression. Probably also acts as a 5'-deoxyribose-5-phosphate lyase (5'-dRP lyase), by catalyzing the beta-elimination of the 5' deoxyribose-5-phosphate at an abasic site near double-strand breaks. 5'-dRP lyase activity allows to 'clean' the termini of abasic sites, a class of nucleotide damage commonly associated with strand breaks, before such broken ends can be joined. The XRCC5/6 dimer together with APEX1 acts as a negative regulator of transcription.